Spermine (cpd00558) in ModelSEED biochemistry

formula C10H30N4, charge 4, mass 206.0; SMILES [NH3+]CCC[NH2+]CCCC[NH2+]CCC[NH3+]; InChIKey PFNFFQXMRSDOHW-UHFFFAOYSA-R

Synonyms: N,N'-Bis(3-aminopropyl)-1,4-butane-diamine; N,N'-Bis(3-aminopropyl)-1,4-butanediamine; N,N'-bis(3-aminopropyl)-1,4-butane-diamine; N,N'-bis(3-ammoniopropyl)butane-1,4-diaminium; SPERMINE (FULLY PROTONATED FORM); SPRM; diaminopropyl-tetramethylenediamine; gerontine

KEGG C00750; MetaCyc SPERMINE; ChEBI 45725; BiGG sprm

Formed in:
- Spermidine + S-Adenosylmethioninamine => H+ + 5-Methylthioadenosine + Spermine (rxn02061, EC 2.5.1.16, 2.5.1.22)
- Spermine [outside] <=> Spermine [inside] (rxn09659)
- H+ [inside] + Spermine [outside] <=> H+ [outside] + Spermine [inside] (rxn13398)
- H2O + N1-Acetylspermine <=> Acetate + Spermine (rxn53218)
- H2O [inside] + ATP [inside] + Spermine [outside] => ADP [inside] + Phosphate [inside] + H+ [inside] + Spermine [inside] (rxn55451)
Consumed in:
- Acetyl-CoA + Spermine <=> CoA + H+ + N1-Acetylspermine (rxn09880, EC 2.3.1.57)
- 2 Acetyl-CoA + Spermine <=> 2 CoA + 2 H+ + N1,N12-Diacetylspermine (rxn09949, EC 2.3.1.57)
- ATP + GSH + Spermine => ADP + Phosphate + H+ + Glutathionylspermine (rxn12042, EC 6.3.1.9)
- ATP [inside] + Spermine [outside] => ADP [inside] + Phosphate [inside] + Spermidine [inside] (rxn12492)
- H2O + O2 + Spermine => H2O2 + Spermidine + 3-Aminopropanal (rxn13388, EC 1.5.3.16, 1.5.3.17)
- H2O + O2 + Spermine => H2O2 + 1,3-Propanediamine + 1-(3-aminopropyl)-4-aminobutanal (rxn24156, EC 1.5.3.14)
- Acetyl-CoA + Spermine => CoA + H+ (rxn45357)
- Spermine + S-Adenosylmethioninamine <=> 2 H+ + 5-Methylthioadenosine + N(4)-aminopropylspermine (rxn51617)
- 2 H2O + 2 O2 + Spermine => 2 NH3 + 2 H2O2 + spermine dialdehyde (rxn56668)
- H2O + O2 + Spermine => NH3 + H2O2 + spermine monoaldehyde (rxn56671)